Reaction: H2O + AK88 <-> 5'-Phospho-G-U-A-U-(T)-3'-DABCYL + 5'-FAM-U-A-A-(2'-OH)-C-A-3' (SABIO-RK)

Entamoeba histolytica: Acting on ester bonds (EC 3.1), DBR1 (C4M1P9).
  H2O + AK88 => 5'-Phospho-G-U-A-U-(T)-3'-DABCYL + 5'-FAM-U-A-A-(2'-OH)-C-A-3'; recombinant; pH 7, 23 °C; Km(AK88) 2e-07 ± 2e-08 M, concentration(AK88) 0.0001 to 0.007 M, concentration(unknown compound) 5e-10 M, kcat 2 ± 0.05 s^-1